An enzyme class
Reactions measured:
- H2O + Adenosine <-> NH3 + Inosine
- H2O + Deoxyadenosine <-> NH3 + Deoxyinosine
- H2O + Cyclic amidines <-> NH3 + Cyclic amide
- H2O + 5'-Deoxy-5'-(methylthio)adenosine <-> NH3 + 5'-Methylthioinosine

EC 3.5.4.4, adenosine deaminase (SABIO-RK enzyme)
Other names: adenosine aminohydrolase; deoxyadenosine deaminase
Class: Hydrolases > Acting on carbon-nitrogen bonds, other than peptide bonds > In cyclic amidines